A lipid-related gene of Macaca mulatta (LIPID MAPS Proteome Database).

GO process: ER-associated ubiquitin-dependent protein catabolic process (IEA)
GO component: endoplasmic reticulum membrane (IEA); extracellular vesicular exosome (IEA); protein complex (IEA)
Domains: Band 7 protein

The entry described above is LMP014067, ER lipid raft associated 2 (Macaca mulatta).